hp26695 (BioModels MODEL2404260001): Glyoxylate and dicarboxylate metabolism
Organism: an unnamed organism
11 reactions and 9 genes.
The model assigns no subsystems; reactions are grouped by the KEGG pathway of their KEGG reaction, so a group may be only a fragment of its pathway.

reaction | equation | compartment | EC | gene rule | PMID
Citrate synthase | Acetyl-CoA + Oxaloacetate + H2O <=> Citrate + CoA + H+ | cytosol | 2.3.3.1, 2.3.3.16, 2.3.3.3, 4.1.3.7 | gltA [HP0026] | -
Acetyl-CoA C-acetyltransferase | 2 Acetyl-CoA <=> Acetoacetyl-CoA + CoA | cytosol | 2.3.1.9 | HP0690 | -
2-dehydro-3-deoxy-phosphogluconate aldolase | 4 Hydroxy 2 oxoglutarate <=> Glyoxylate + Pyruvate | cytosol | 4.1.3.16, 4.1.3.42 | HP1099 | -
Malate synthase | Acetyl-CoA + Glyoxylate + H2O => CoA + H+ + L-Malate | cytosol | 2.3.3.9, 4.1.3.2 | - | -
Catalase | 2 Hydrogen peroxide => 2 H2O + O2 | cytosol | 1.11.1.21, 1.11.1.6 | katA [HP0875] | -
Glycolaldehyde dehydrogenase | Glycolaldehyde + H2O + NAD+ => Glycolate + 2 H+ + NADH | cytosol | 1.2.1.21 | - | -
Glycolate oxidase | Glycolate + O2 => Glyoxylate + Hydrogen peroxide | cytosol | 1.1.3.15 | HP0509 | -
Glutamine synthetase | ATP C10H12N5O13P3 + L-Glutamate + Ammonium => ADP C10H12N5O10P2 + L-Glutamine + H+ + Phosphate | cytosol | 6.3.1.2 | glnA [HP0512] | -
FORAMD | Formamide + H2O => Formate + Ammonium | cytosol | 3.5.1.49 | amiF [HP1238] | -
Formyltetrahydrofolate deformylase | 10-Formyltetrahydrofolate + H2O => Formate + H+ + 5,6,7,8-Tetrahydrofolate | cytosol | 3.5.1.10 | purU [HP1434] | -
Glycine hydroxymethyltransferase, reversible | L-Serine + 5,6,7,8-Tetrahydrofolate <=> 5,10-Methylenetetrahydrofolate + Glycine + H2O | cytosol | 2.1.2.1 | glyA [HP0183] | -